Pathway: IMP biosynthesis via de novo pathway
Organism: Thermus thermophilus (strain ATCC 27634 / DSM 579 / HB8)

Class: Purine metabolism

Sub-pathway: 5-amino-1-(5-phospho-D-ribosyl)imidazole from N(2)-formyl-N(1)-(5-phospho-D-ribosyl)glycinamide
Step 1 of 2: Phosphoribosylformylglycinamidine synthase subunit PurL, gene purL (TTHA1519), UniProt Q5SMH8, EC 6.3.5.3
  N(2)-formyl-N(1)-(5-phospho-beta-D-ribosyl)glycinamide + L-glutamine + ATP + H2O = 2-formamido-N(1)-(5-O-phospho-beta-D-ribosyl)acetamidine + L-glutamate + ADP + phosphate + H(+) [RHEA:17129]
  Location: Cytoplasm
  Evidence for the pathway: by sequence model
Step 1 of 2: Phosphoribosylformylglycinamidine synthase subunit PurQ, gene purQ (TTHA1517), UniProt Q5SI57, EC 6.3.5.3, 3.5.1.2
  N(2)-formyl-N(1)-(5-phospho-beta-D-ribosyl)glycinamide + L-glutamine + ATP + H2O = 2-formamido-N(1)-(5-O-phospho-beta-D-ribosyl)acetamidine + L-glutamate + ADP + phosphate + H(+) [RHEA:17129]
  L-glutamine + H2O = L-glutamate + NH4(+) [RHEA:15889]
  Location: Cytoplasm
  Evidence for the pathway: by sequence model
